LINC02817 (Homo sapiens): relations recorded in Comparative Toxicogenomics Database

LINC02817 is affected by (+)-catechin [PMID 24763279]; benzo[a]pyrene [PMID 27901495]; paraoxon [PMID 24413757]; propanal [PMID 26079696].